UMP biosynthesis via salvage pathway in Salmonella dublin (strain CT_02021853)

Class: Pyrimidine metabolism

Sub-pathway: UMP from uracil
Step 1 of 1: Uracil phosphoribosyltransferase, gene upp (SeD_A2866), UniProt B5FQJ0, EC 2.4.2.9
  UMP + diphosphate = 5-phospho-alpha-D-ribose 1-diphosphate + uracil [RHEA:13017]
  Cofactors: Mg(2+)
  Regulation: Allosterically activated by GTP.
  Evidence for the pathway: by sequence model

Sub-pathway: UMP from uridine
Step 1 of 1: Uridine kinase, gene udk (SeD_A2463), UniProt B5FMU1, EC 2.7.1.48
  uridine + ATP = UMP + ADP + H(+) [RHEA:16825]
  cytidine + ATP = CMP + ADP + H(+) [RHEA:24674]
  Location: Cytoplasm
  Evidence for the pathway: by sequence model
